Curated chemical-gene interactions, Comparative Toxicogenomics Database
Organism: Rattus norvegicus

The compound results in decreased expression of mRNA:
- Bax, Bcl2, Fas, Tp53 (PMID 17445852)

The compound results in increased activity of protein:
- Casp3, Casp9 (PMID 17445852)

The compound results in decreased activity of protein:
- Casp3 (PMID 17445852)

The compound results in increased expression of mRNA:
- Tp53 (PMID 17445852)

Compound: 2,2',3,3',4,6'-hexachlorobiphenyl (MeSH C094859)
